# Phenylalanine (USP/INN)
KEGG drug D00021
Also called: L-Phenylalanine (JP19)

Properties:
  Formula: C9H11NO2
  Exact mass: 165.0790
  Mol weight: 165.19

Efficacy:
  Supplement (phenylalanine)

Classification:
  Risk category of Japanese OTC drugs > Third-class OTC drugs > Inorganic and organic chemicals > L-Phenylalanine
  Drugs listed in the Japanese Pharmacopoeia > Chemicals

Comment:
  Same as: C00079

Cross-references:
  CAS: 63-91-2
  PubChem: 7847089
  ChEBI: 17295
  PDB-CCD: PHE[PDBj]
  LigandBox: D00021
  J-GLOBAL: J9.175H
